Organism: Bacillus subtilis 168
Source: SubtiWiki

Genes in order:
1. narG (BSU_37280): nitrate reductase (alpha subunit)
2. narH (BSU_37270): nitrate reductase (beta subunit)
3. narJ (BSU_37260): chaperone for the nitrate reductase (protein J)
4. narI (BSU_37250): nitrate reductase (gamma subunit)

Activated by: fnr
Sigma factor: sigA

Operon: narG to narI operon
